# DDAH1
Organism: Homo sapiens

Complexes listed under this subunit:
- DDAH1 x2 [PDB; PDB:7usz, PDB:3i4a, PDB:2jai, PDB:7ulv, PDB:3p8p, PDB:7ulu, PDB:7ut0, PDB:2jaj]